# Akt/NF-kappa B signaling pathway
Organism: Homo sapiens
Source: CPAD, pathway

Members (9):
AURKA, CCN1, DDX10, IL7, IL7R, PRKDC, RRM2, STC1, VCP